RHEA:52832: 1-hydroxylimonen-2-one + NADPH + O2 + H(+) = 7-hydroxy-4-isopropenyl-7-methyloxepan-2-one + NADP(+) + H2O

Left side:
- 1-hydroxylimonen-2-one: CHEBI:50246; formula C10H16O2, charge 0; SMILES C=C(C)C1CCC(C)(O)C(=O)C1
- NADPH [NADPH(4−)]: CHEBI:57783; formula C21H26N7O17P3, charge -4; SMILES NC(=O)C1=CN([C@@H]2O[C@H](COP(=O)([O-])OP(=O)([O-])OC[C@H]3O[C@@H](n4cnc5c(N)ncnc54)[C@H](OP(=O)([O-])[O-])[C@@H]3O)[C@@H](O)[C@H]2O)C=CC1
- O2 [dioxygen]: CHEBI:15379; formula O2, charge 0; SMILES O=O
- H(+) [hydron]: CHEBI:15378; formula H, charge 1; SMILES [H+]
Right side:
- 7-hydroxy-4-isopropenyl-7-methyloxepan-2-one: CHEBI:64274; formula C10H16O3, charge 0; SMILES C=C(C)C1CCC(C)(O)OC(=O)C1
- NADP(+) [NADP(3−)]: CHEBI:58349; formula C21H25N7O17P3, charge -3; SMILES NC(=O)c1ccc[n+]([C@@H]2O[C@H](COP(=O)([O-])OP(=O)([O-])OC[C@H]3O[C@@H](n4cnc5c(N)ncnc54)[C@H](OP(=O)([O-])[O-])[C@@H]3O)[C@@H](O)[C@H]2O)c1
- H2O [water]: CHEBI:15377; formula H2O, charge 0; SMILES O
Reaction SMILES (left to right): C=C(C)C1CCC(C)(O)C(=O)C1.NC(=O)C1=CN([C@@H]2O[C@H](COP(=O)([O-])OP(=O)([O-])OC[C@H]3O[C@@H](N4C=NC5=C4N=CN=C5N)[C@H](OP(=O)([O-])[O-])[C@@H]3O)[C@@H](O)[C@H]2O)C=CC1.O=O.[H+]>>C=C(C)C1CCC(C)(O)OC(=O)C1.NC(=O)C1=CC=C[N+]([C@@H]2O[C@H](COP(=O)([O-])OP(=O)([O-])OC[C@H]3O[C@@H](N4C=NC5=C4N=CN=C5N)[C@H](OP(=O)([O-])[O-])[C@@H]3O)[C@@H](O)[C@H]2O)=C1.[H]O[H]
Status: approved, chemically balanced.
Cross-references: MetaCyc RXN-15253
Comment: RHEA:52832 part of RHEA:55004
General form of 2 reaction(s):
- (1S,4R)-1-hydroxylimonen-2-one + NADPH + O2 + H(+) = (4R,7R)-7-hydroxy-4-isopropenyl-7-methyloxepan-2-one + NADP(+) + H2O (RHEA:53408)
- (1R,4S)-1-hydroxylimonen-2-one + NADPH + O2 + H(+) = (4S,7S)-7-hydroxy-4-isopropenyl-7-methyloxepan-2-one + NADP(+) + H2O (RHEA:53412)

Literature: PMID:10769172
